Vti1b (MGI:MGI:1855688)
Organism: Mus musculus
Type: Gene Ontology causal activity model

Annotated activities:
- Vti1b has SNARE binding [sequence orthology: PMID 24550300]
- Vti1b has protein binding; input Vps18 [physical interaction: PMID 14668490]
Other statements:
- Vti1b (located in Golgi apparatus) [direct assay: PMID 11784862]
- Vti1b (located in membrane) [direct assay: PMID 29437892]
- Vti1b (located in perinuclear region of cytoplasm) [direct assay: PMID 18321981]